Pathway figure: Hypothetic Alpha-oxidation pathway for the conversion of DHA-H into HPA
Paper: 2-Hydroxy-Docosahexaenoic Acid Is Converted Into Heneicosapentaenoic Acid via α-Oxidation: Implications for Alzheimer’s Disease Therapy. Sebastià Parets, et al. Front Cell Dev Biol. 2020;8:164. PMC7122748, F2

Caption: Hypothetic α-oxidation pathway for the conversion of DHA-H into HPA. DHA-H requires activation by an acyl-CoA synthetase. DHA-H-CoA would be subject to 2-hydroxyphytanoyl-CoA lyase (HACL1) activity, leading to the formation of an intermediate polyunsaturated fatty aldehyde which should contain 5 or 6 double bonds. It is not clear at what time the double bond originally located at DHA-H carbon 4 is lost. This process is dependent on thiamine pyrophosphate (TPP) and Mg2+, and it can be inhibited by the competitive antagonist, oxythiamine. Aldehyde dehydrogenase would be responsible for conversion of the intermediate aldehyde into HPA and the subsequent metabolism of HPA would take place via β-oxidation.
